Pathway: lipoprotein biosynthesis (diacylglyceryl transfer)
Organism: Staphylococcus aureus (strain USA300 / TCH1516)

Class: Protein modification

Member: Phosphatidylglycerol--prolipoprotein diacylglyceryl transferase, gene lgt (USA300HOU_0789), UniProt A8Z037, EC 2.5.1.145
  L-cysteinyl-[prolipoprotein] + a 1,2-diacyl-sn-glycero-3-phospho-(1'-sn-glycerol) = an S-1,2-diacyl-sn-glyceryl-L-cysteinyl-[prolipoprotein] + sn-glycerol 1-phosphate + H(+) [RHEA:56712]
  Location: Cell membrane; Multi-pass membrane protein
  Evidence for the pathway: by sequence model
